A human disease entry

## Genes
  (HFE1) HFE (homeostatic iron regulator)
  (HFE2A) HJV (hemojuvelin BMP co-receptor)
  (HFE2B) HAMP (hepcidin antimicrobial peptide)
  (HFE3) TFR2 (transferrin receptor 2)
  (HFE4) SLC40A1 (solute carrier family 40 member 1)
  (HFE5) FTH1 (ferritin heavy chain 1)

## Pathways
  TGF-beta signaling pathway (hsa04350)
  Ferroptosis (hsa04216)

## Networks
  TGFB signaling (nt06507)
  Ferroptosis (nt06525)

This disease is Hemochromatosis.
KEGG disease H00211
Category: Inherited metabolic disorder

Hereditary hemochromatosis (HFE) is an autosomal recessive iron metabolism disorder characterized by increased intestinal iron absorption, which leads to progressive accumulation of iron in the body.

## Subgroups
  Juvenile hemochromatosis

## Classification
  Human diseases in ICD-11 classification > 05 Endocrine, nutritional or metabolic diseases > Metabolic disorders > Disorders of metabolite absorption or transport > 5C64  Disorders of mineral absorption or transport
  Pathway-based classification of diseases > Signal transduction > nt06507  TGFB signaling
  Pathway-based classification of diseases > Cellular processes > nt06525  Ferroptosis

## Cross-references
  ICD-11: 5C64.1Y
  MeSH: D006432
  OMIM: 235200 602390 613313 604250 606069 615517

## References
  Adams PC and Barton JC. Haemochromatosis. Lancet 370:1855-60 (2007) doi:10.1016/S0140-6736(07)61782-6
  Franchini M and Veneri D. Hereditary hemochromatosis. Hematology 10:145-9 (2005) doi:10.1080/10245330500065771
  Franchini M and Veneri D. Recent advances in hereditary hemochromatosis. Ann Hematol 84:347-52 (2005) doi:10.1007/s00277-005-1006-8
  Feder JN et al. A novel MHC class I-like gene is mutated in patients with hereditary haemochromatosis. Nat Genet 13:399-408 (1996) PMID:8696333 [HFE]
  Papanikolaou G et al. Mutations in HFE2 cause iron overload in chromosome 1q-linked juvenile hemochromatosis. Nat Genet 36:77-82 (2004) PMID:14647275 [HJV]
  Roetto A et al. Mutant antimicrobial peptide hepcidin is associated with severe juvenile hemochromatosis. Nat Genet 33:21-2 (2003) PMID:12469120 [HAMP]
  Camaschella C et al. The gene TFR2 is mutated in a new type of haemochromatosis mapping to 7q22. Nat Genet 25:14-5 (2000) PMID:10802645 [TFR2]
  Njajou OT et al. A mutation in SLC11A3 is associated with autosomal dominant hemochromatosis. Nat Genet 28:213-4 (2001) PMID:11431687 [SLC40A1]
  Kato J et al. A mutation, in the iron-responsive element of H ferritin mRNA, causing autosomal dominant iron overload. Am J Hum Genet 69:191-7 (2001) PMID:11389486 [FTH1]
